Regulated operon: yfkM
Species: Bacillus subtilis 168
Database: DBTBS 4.1

Genes
Genes Synonyms Direction Genome position Function COG ID
yfkM
+ 859745..860263 COG0693R

Operon evidence: Northern blotting; upstream and downstream genes are on the opposite strand
Reference: Baichoo N, et al. (2002), BSORF

Promoters

Binding factor Regulation Location Absolute position Binding seq.(cis-element) Experimental evidence
Fur Negative ND 859408..859457 GGTGGTGTTGGGAGGATTAGGCTAAGTATCATAATTGGGGGCAAAAGAAT Baichoo N, et al. (2002): FT

Terminator

Terminator sequence Absolute position Position from stop codon Free energy [kcal/mol] Downstream of
AAAAACGGACGCTCTTGGGCGTCCGTTTTTTTGTTGCTTA
     >>>>>>>>    <<<<<<<<
860271..860290
8..27
-17.8
yfkM
